cyclooctat-9-en-7-ol (cpd32078) in ModelSEED biochemistry

formula C20H34O, charge 0, mass 290.488; SMILES CC(C)[C@H]1CC[C@]2(C)C[C@@H]3[C@H](C)CC[C@H]3[C@@](C)(O)C/C=C/12; InChIKey JEGYHIKVYHOKQY-PNDCXJIESA-N

Synonyms: (1R,3aR,4S,6Z,7R,9aR,10aR)-1,4,9a-trimethyl-7-(propan-2-yl)-1,2,3,3a,4,5,7,8,9,9a,10,10a-dodecahydrodicyclopenta[a,d][8]annulen-4-ol; (1R,3aR,4S,6Z,7R,9aR,10aR)-1,4,9a-trimethyl-7-(propan-2-yl)-1,2,3,3a,4,5,7,8,9,9a,10,10a-dodecahydrodicyclopenta[a,d]cycloocten-4-ol; (1R,3aR,4S,6Z,7R,9aR,10aR)-7-isopropyl-1,4,9a-trimethyl-1,2,3,3a,4,5,7,8,9,9a,10,10a-dodecahydrodicyclopenta[a,d][8]annulen-4-ol; (1R,3aR,4S,6Z,7R,9aR,10aR)-7-isopropyl-1,4,9a-trimethyl-1,2,3,3a,4,5,7,8,9,9a,10,10a-dodecahydrodicyclopenta[a,d]cycloocten-4-ol

MetaCyc CPD-16667; ChEBI 78352

Formed in:
- H2O + Geranylgeranyl diphosphate => PPi + cyclooctat-9-en-7-ol (rxn44832, EC 4.2.3.146)
- H2O + geranylgeranyl diphosphate => PPi + H+ + cyclooctat-9-en-7-ol (rxn51413)
Consumed in:
- O2 + Donor-H2 + cyclooctat-9-en-7-ol <=> H2O + Acceptor + cyclooctat-9-en-5,7-diol (rxn46013, EC 1.14.99.61)
- O2 + 2 H+ + Donor-H2 + cyclooctat-9-en-7-ol <=> H2O + Sulfur-Acceptors + cyclooctat-9-en-5,7-diol (rxn54167)